CYB5R2: pathway-derived functional interactions
Reactome functional interaction network. Organism: Homo sapiens.

- CYB5R2 acts on [catalysis] HBA1, HBB.